Organism: Homo sapiens
Category: Metabolic

Description:
Metabolites of Levofloxacin are predicted with biotransformer.

Proteins:
Cytochrome P450 3A4 (CYP3A4, P08684)

Compounds and other labels in the diagram:
Levofloxacin; Liver

References:
PMID 35536252

Pathway: Levofloxacin Predicted Metabolism Pathway new (PW176080)